WNY0824
Type: synthetic organic

Targets:
1. bromodomain containing 2 [BRD2] (inhibitor, inhibition; pIC50 6.4; human; PMID 32088495)
2. bromodomain containing 3 [BRD3] (inhibitor, inhibition; pIC50 6.8; human; PMID 32088495)
3. bromodomain containing 4 [BRD4] (inhibitor, inhibition; pIC50 7.0; human; PMID 32088495)
4. bromodomain testis associated [BRDT] (inhibitor, inhibition; pIC50 6.5; human; PMID 32088495)
5. polo like kinase 1 [PLK1] (inhibitor, inhibition; pIC50 7.7; human; PMID 32088495)